# propane monooxygenase coupling protein
KEGG ortholog K18226
Symbol: prmD

## Reactions catalysed
Propane + NADH + H+ + Oxygen <=> Propan-2-ol + NAD+ + H2O (R10702)

## Pathways
Butanoate metabolism (map00650)
Metabolic pathways (map01100)

## References
Kotani T et al. Propane monooxygenase and NAD+-dependent secondary alcohol dehydrogenase in propane metabolism by Gordonia sp. strain TY-5. J Bacteriol 185:7120-8 (2003) PMID:14645271
